Equation: (E)-coniferol + UDP-alpha-D-glucose = 4-O-(beta-D-glucosyl)-(E)-coniferol + UDP + H(+)
Left side:
- (E)-coniferol [coniferol]: CHEBI:17745; formula C10H12O3, charge 0; SMILES COc1cc(/C=C/CO)ccc1O
- UDP-alpha-D-glucose [UDP-α-D-glucose(2−)]: CHEBI:58885; formula C15H22N2O17P2, charge -2; SMILES O=c1ccn([C@@H]2O[C@H](COP(=O)([O-])OP(=O)([O-])O[C@H]3O[C@H](CO)[C@@H](O)[C@H](O)[C@H]3O)[C@@H](O)[C@H]2O)c(=O)[nH]1
Right side:
- 4-O-(beta-D-glucosyl)-(E)-coniferol [coniferin]: CHEBI:16220; formula C16H22O8, charge 0; SMILES COc1cc(/C=C/CO)ccc1O[C@@H]1O[C@H](CO)[C@@H](O)[C@H](O)[C@H]1O
- UDP [UDP(3−)]: CHEBI:58223; formula C9H11N2O12P2, charge -3; SMILES O=c1ccn([C@@H]2O[C@H](COP(=O)([O-])OP(=O)([O-])[O-])[C@@H](O)[C@H]2O)c(=O)[nH]1
- H(+) [hydron]: CHEBI:15378; formula H, charge 1; SMILES [H+]
Reaction SMILES (left to right): COC1=CC(/C=C/CO)=CC=C1O.O=C1C=CN([C@@H]2O[C@H](COP(=O)([O-])OP(=O)([O-])O[C@H]3O[C@H](CO)[C@@H](O)[C@H](O)[C@H]3O)[C@@H](O)[C@H]2O)C(=O)N1>>COC1=CC(/C=C/CO)=CC=C1O[C@@H]1O[C@H](CO)[C@@H](O)[C@H](O)[C@H]1O.O=C1C=CN([C@@H]2O[C@H](COP(=O)([O-])OP(=O)([O-])[O-])[C@@H](O)[C@H]2O)C(=O)N1.[H+]
Status: approved, chemically balanced.

Enzymes curated in Swiss-Prot (2 proteins, 1 organisms):
- Arabidopsis thaliana (Mouse-ear cress): UGT72E3 (O81498; experimental; PMID:15907484, PMID:24667164); UGT72E2 (Q9LVR1; experimental; PMID:11042211, PMID:15907484, PMID:16995900, PMID:21149736, PMID:24667164)

Literature: PMID:11042211, PMID:10853

Enzyme classification: EC 2.4.1.111, coniferyl-alcohol glucosyltransferase
Gene Ontology function: GO:0047209 coniferyl-alcohol glucosyltransferase activity
Cross-references: MetaCyc 2.4.1.111-RXN; KEGG R02594
Rhea entry RHEA:23944.
